3,4-Dihydro-7-methoxy-2-methylene-3-oxo-2H-1,4-benzoxazine-5-carbonyl-CoA
KEGG compound C11448
Also called: Benzoxazolinyl-CoA

## Properties
* Formula: C32H43N8O20P3S
* Exact mass: 984.1527
* Mol weight: 984.71

## Reactions
* 3,4-Dihydro-7-methoxy-2-methylene-3-oxo-2H-1,4-benzoxazine-5-carboxylic acid <=> 3,4-Dihydro-7-methoxy-2-methylene-3-oxo-2H-1,4-benzoxazine-5-carbonyl-CoA (R11365)

## Pathways
* Biosynthesis of enediyne antibiotics (map01059)
* Metabolic pathways (map01100)
* Biosynthesis of secondary metabolites (map01110)

## Modules
* C-1027 benzoxazolinate moiety biosynthesis, chorismate => benzoxazolinyl-CoA (M00826)

## Cross-references
* PubChem: 13620
* ChEBI: 1373
* J-GLOBAL: J2.774.481H
